Left side:
- 1-hydroxy-all-trans-1,2-dihydro-neurosporene [chloroxanthin]: CHEBI:138077; formula C40H60O, charge 0; SMILES CC(C)=CCC/C(C)=C/CC/C(C)=C/C=C/C(C)=C/C=C/C=C(C)/C=C/C=C(C)/C=C/C=C(\C)CCCC(C)(C)O
- A [hydrogen acceptor]: CHEBI:13193; formula R, charge 0; SMILES *
Right side:
- demethylspheroidene: CHEBI:62505; formula C40H58O, charge 0; SMILES CC(C)=CCC/C(C)=C/CC/C(C)=C/C=C/C(C)=C/C=C/C=C(C)/C=C/C=C(C)/C=C/C=C(C)/C=C/CC(C)(C)O
- AH2 [hydrogen donor]: CHEBI:17499; formula H2R, charge 0; SMILES [H]*[H]
Reaction SMILES (left to right): CC(C)=CCC/C(C)=C/CC/C(C)=C/C=C/C(C)=C/C=C/C=C(C)/C=C/C=C(C)/C=C/C=C(\C)CCCC(C)(C)O.*>>CC(C)=CCC/C(C)=C/CC/C(C)=C/C=C/C(C)=C/C=C/C=C(C)/C=C/C=C(C)/C=C/C=C(C)/C=C/CC(C)(C)O.[H]*[H]
Status: approved, chemically balanced.

Enzymes curated in Swiss-Prot (2 proteins, 2 organisms):
- Flavobacterium sp. (strain P99-3): crtD, 1-hydroxycarotenoid 3,4-desaturase (Q7WT72; experimental; PMID:15251462)
- Nonlabens dokdonensis (strain DSM 17205 / KCTC 12402 / DSW-6) (Donghaeana dokdonensis): crtD, 1-hydroxycarotenoid 3,4-desaturase (L7WC64; by similarity)

Literature: PMID:15251462

These participants make up RHEA:59336: 1-hydroxy-all-trans-1,2-dihydro-neurosporene + A = demethylspheroidene + AH2
Cross-references: KEGG R07534
